Biotin Metabolic Process 2 (Mouse)
GO-CAM causal activity model. Organism: Mus musculus.

Steps, upstream to downstream:
1. peptidase activity
   part of: proteolysis (part of biotin metabolic process (primary output biotin))
   is causally upstream of, positive effect (+) step 2 (activity) [direct assay: PMID 3046602]
2. molecular function not specified
   part of: mitophagy (part of biotin metabolic process (primary output biotin))
   is causally upstream of, positive effect (+) step 3 (transporter activity)
3. transporter activity
   part of: transport (part of biotin metabolic process (primary output biotin); ends in extracellular region)
   provides input for step 4 (Btd biotinidase activity)
4. biotinidase activity, enabled by Btd [mutant phenotype: PMID 21051254]
   occurs in: extracellular region [PMID 21051254]
   output: biotin [PMID 24075304]
   part of: biotin metabolic process (primary output biotin) [PMID 24075304]

Gene products: Btd